Caption: (1) Six D-subunits form a stable hexameric ring in an ATP-independent process. (2) Using the hexameric D-ring structure as a platform, six I-subunits are assembled stepwise into a hexameric ring. The formation of the two-tiered complex is nucleotide-dependent. (3) Two alternative models are shown, which differ with respect to the timing of ATP hydrolysis. In one model the catalytic H-subunit binds to an ID complex where the ATP hydrolytic capacity of the I-subunit is blocked by the D-subunit. (4) The transient interaction with the H-subunit triggers ATP hydrolysis and insertion of Mg2+ into protoporphyrin. (5) In the alternative model, ATP hydrolysis by the I-subunits converts the D-subunits into a stable form and possibly exposes key residues required for the recognition of H-subunits. (6) Without the ATP-dependent activity of the I-subunits the D-subunits are degraded. (7) The catalytic H-subunit interacts with the activated ID complex and (8) Mg2+ is inserted into protoporphyrin without ATP hydrolysis at this step. (9) After catalysis, the IDH complex disassociates to the level of the D-hexamer, which remains for a new round of catalysis. At present, it is unknown whether the H-subunit docks to the I- or D-side of the complex, although docking to the I-subunits is shown in the Figure. PIX, protoporphyrin.
Paper: ATPase activity associated with the magnesium chelatase H-subunit of the chlorophyll biosynthetic pathway is an artefact. Nick Sirijovski, et al. Biochem J. 2006 Dec 15;400(Pt 3):477-484. PMC1698598, F7
Pathway figure: ATPase activity associated with the magnesium chelatase H-subunit of the chlorophyll biosynthetic pathway is an artefact
